Organism: Homo sapiens

Regulation collected from pathway and interaction resources:
1. BIRC6+RPS27A complex activates [this gene product] [SIGNOR; PMID 34199813]
2. BIRC6+UBA52 complex activates [this gene product] [SIGNOR; PMID 34199813]
3. BIRC6+UBB complex activates [this gene product] [SIGNOR; PMID 34199813]
4. BIRC6+UBC complex activates [this gene product] [SIGNOR; PMID 34199813]
5. RPS27A+UBE2A complex activates [this gene product] [SIGNOR; PMID 34199813]
6. RPS27A+UBE2B complex activates [this gene product] [SIGNOR; PMID 34199813]
7. RPS27A+UBE2C complex activates [this gene product] [SIGNOR; PMID 34199813]
8. RPS27A+UBE2D1 complex activates [this gene product] [SIGNOR; PMID 34199813]
9. RPS27A+UBE2D2 complex activates [this gene product] [SIGNOR; PMID 34199813]
10. RPS27A+UBE2D3 complex activates [this gene product] [SIGNOR; PMID 34199813]
11. RPS27A+UBE2D4 complex activates [this gene product] [SIGNOR; PMID 34199813]
12. RPS27A+UBE2E1 complex activates [this gene product] [SIGNOR; PMID 34199813]
13. RPS27A+UBE2E2 complex activates [this gene product] [SIGNOR; PMID 34199813]
14. RPS27A+UBE2E3 complex activates [this gene product] [SIGNOR; PMID 34199813]
15. RPS27A+UBE2G1 complex activates [this gene product] [SIGNOR; PMID 34199813]
16. RPS27A+UBE2G2 complex activates [this gene product] [SIGNOR; PMID 34199813]
17. RPS27A+UBE2H complex activates [this gene product] [SIGNOR; PMID 34199813]
18. RPS27A+UBE2I complex activates [this gene product] [SIGNOR; PMID 34199813]
19. RPS27A+UBE2J1 complex activates [this gene product] [SIGNOR; PMID 34199813]
20. RPS27A+UBE2J2 complex activates [this gene product] [SIGNOR; PMID 34199813]
21. RPS27A+UBE2K complex activates [this gene product] [SIGNOR; PMID 34199813]
22. RPS27A+UBE2L3 complex activates [this gene product] [SIGNOR; PMID 34199813]
23. RPS27A+UBE2L5 complex activates [this gene product] [SIGNOR; PMID 34199813]
24. RPS27A+UBE2L6 complex activates [this gene product] [SIGNOR; PMID 34199813]
25. RPS27A+UBE2M complex activates [this gene product] [SIGNOR; PMID 34199813]
26. RPS27A+UBE2N complex activates [this gene product] [SIGNOR; PMID 34199813]
27. RPS27A+UBE2NL complex activates [this gene product] [SIGNOR; PMID 34199813]
28. RPS27A+UBE2Q1 complex activates [this gene product] [SIGNOR; PMID 34199813]
29. RPS27A+UBE2Q2 complex activates [this gene product] [SIGNOR; PMID 34199813]
30. RPS27A+UBE2R2 complex activates [this gene product] [SIGNOR; PMID 34199813]
31. RPS27A+UBE2S complex activates [this gene product] [SIGNOR; PMID 34199813]
32. RPS27A+UBE2T complex activates [this gene product] [SIGNOR; PMID 34199813]
33. RPS27A+UBE2U complex activates [this gene product] [SIGNOR; PMID 34199813]
34. RPS27A+UBE2V1 complex activates [this gene product] [SIGNOR; PMID 34199813]
35. RPS27A+UBE2V2 complex activates [this gene product] [SIGNOR; PMID 34199813]
36. RPS27A+UBE2W complex activates [this gene product] [SIGNOR; PMID 34199813]
37. RPS27A+UBE2Z complex activates [this gene product] [SIGNOR; PMID 34199813]
38. UBA52+UBE2A complex activates [this gene product] [SIGNOR; PMID 34199813]
39. UBA52+UBE2B complex activates [this gene product] [SIGNOR; PMID 34199813]
40. UBA52+UBE2C complex activates [this gene product] [SIGNOR; PMID 34199813]
41. UBA52+UBE2D1 complex activates [this gene product] [SIGNOR; PMID 34199813]
42. UBA52+UBE2D2 complex activates [this gene product] [SIGNOR; PMID 34199813]
43. UBA52+UBE2D3 complex activates [this gene product] [SIGNOR; PMID 34199813]
44. UBA52+UBE2D4 complex activates [this gene product] [SIGNOR; PMID 34199813]
45. UBA52+UBE2E1 complex activates [this gene product] [SIGNOR; PMID 34199813]
46. UBA52+UBE2E2 complex activates [this gene product] [SIGNOR; PMID 34199813]
47. UBA52+UBE2E3 complex activates [this gene product] [SIGNOR; PMID 34199813]
48. UBA52+UBE2G1 complex activates [this gene product] [SIGNOR; PMID 34199813]
49. UBA52+UBE2G2 complex activates [this gene product] [SIGNOR; PMID 34199813]
50. UBA52+UBE2H complex activates [this gene product] [SIGNOR; PMID 34199813]
51. UBA52+UBE2I complex activates [this gene product] [SIGNOR; PMID 34199813]
52. UBA52+UBE2J1 complex activates [this gene product] [SIGNOR; PMID 34199813]
53. UBA52+UBE2J2 complex activates [this gene product] [SIGNOR; PMID 34199813]
54. UBA52+UBE2K complex activates [this gene product] [SIGNOR; PMID 34199813]
55. UBA52+UBE2L3 complex activates [this gene product] [SIGNOR; PMID 34199813]
56. UBA52+UBE2L5 complex activates [this gene product] [SIGNOR; PMID 34199813]
57. UBA52+UBE2L6 complex activates [this gene product] [SIGNOR; PMID 34199813]
58. UBA52+UBE2M complex activates [this gene product] [SIGNOR; PMID 34199813]
59. UBA52+UBE2N complex activates [this gene product] [SIGNOR; PMID 34199813]
60. UBA52+UBE2NL complex activates [this gene product] [SIGNOR; PMID 34199813]
61. UBA52+UBE2Q1 complex activates [this gene product] [SIGNOR; PMID 34199813]
62. UBA52+UBE2Q2 complex activates [this gene product] [SIGNOR; PMID 34199813]
63. UBA52+UBE2R2 complex activates [this gene product] [SIGNOR; PMID 34199813]
64. UBA52+UBE2S complex activates [this gene product] [SIGNOR; PMID 34199813]
65. UBA52+UBE2T complex activates [this gene product] [SIGNOR; PMID 34199813]
66. UBA52+UBE2U complex activates [this gene product] [SIGNOR; PMID 34199813]
67. UBA52+UBE2V1 complex activates [this gene product] [SIGNOR; PMID 34199813]
68. UBA52+UBE2V2 complex activates [this gene product] [SIGNOR; PMID 34199813]
69. UBA52+UBE2W complex activates [this gene product] [SIGNOR; PMID 34199813]
70. UBA52+UBE2Z complex activates [this gene product] [SIGNOR; PMID 34199813]
71. UBB+UBE2A complex activates [this gene product] [SIGNOR; PMID 34199813]
72. UBB+UBE2B complex activates [this gene product] [SIGNOR; PMID 34199813]
73. UBB+UBE2C complex activates [this gene product] [SIGNOR; PMID 34199813]
74. UBB+UBE2D1 complex activates [this gene product] [SIGNOR; PMID 34199813]
75. UBB+UBE2D2 complex activates [this gene product] [SIGNOR; PMID 34199813]
76. UBB+UBE2D3 complex activates [this gene product] [SIGNOR; PMID 34199813]
77. UBB+UBE2D4 complex activates [this gene product] [SIGNOR; PMID 34199813]
78. UBB+UBE2E1 complex activates [this gene product] [SIGNOR; PMID 34199813]
79. UBB+UBE2E2 complex activates [this gene product] [SIGNOR; PMID 34199813]
80. UBB+UBE2E3 complex activates [this gene product] [SIGNOR; PMID 34199813]
81. UBB+UBE2G1 complex activates [this gene product] [SIGNOR; PMID 34199813]
82. UBB+UBE2G2 complex activates [this gene product] [SIGNOR; PMID 34199813]
83. UBB+UBE2H complex activates [this gene product] [SIGNOR; PMID 34199813]
84. UBB+UBE2I complex activates [this gene product] [SIGNOR; PMID 34199813]
85. UBB+UBE2J1 complex activates [this gene product] [SIGNOR; PMID 34199813]
86. UBB+UBE2J2 complex activates [this gene product] [SIGNOR; PMID 34199813]
87. UBB+UBE2K complex activates [this gene product] [SIGNOR; PMID 34199813]
88. UBB+UBE2L3 complex activates [this gene product] [SIGNOR; PMID 34199813]
89. UBB+UBE2L5 complex activates [this gene product] [SIGNOR; PMID 34199813]
90. UBB+UBE2L6 complex activates [this gene product] [SIGNOR; PMID 34199813]
91. UBB+UBE2M complex activates [this gene product] [SIGNOR; PMID 34199813]
92. UBB+UBE2N complex activates [this gene product] [SIGNOR; PMID 34199813]
93. UBB+UBE2NL complex activates [this gene product] [SIGNOR; PMID 34199813]
94. UBB+UBE2Q1 complex activates [this gene product] [SIGNOR; PMID 34199813]
95. UBB+UBE2Q2 complex activates [this gene product] [SIGNOR; PMID 34199813]
96. UBB+UBE2R2 complex activates [this gene product] [SIGNOR; PMID 34199813]
97. UBB+UBE2S complex activates [this gene product] [SIGNOR; PMID 34199813]
98. UBB+UBE2T complex activates [this gene product] [SIGNOR; PMID 34199813]
99. UBB+UBE2U complex activates [this gene product] [SIGNOR; PMID 34199813]
100. UBB+UBE2V1 complex activates [this gene product] [SIGNOR; PMID 34199813]
101. UBB+UBE2V2 complex activates [this gene product] [SIGNOR; PMID 34199813]
102. UBB+UBE2W complex activates [this gene product] [SIGNOR; PMID 34199813]
103. UBB+UBE2Z complex activates [this gene product] [SIGNOR; PMID 34199813]
104. UBC+UBE2A complex activates [this gene product] [SIGNOR; PMID 34199813]
105. UBC+UBE2B complex activates [this gene product] [SIGNOR; PMID 34199813]
106. UBC+UBE2C complex activates [this gene product] [SIGNOR; PMID 34199813]
107. UBC+UBE2D1 complex activates [this gene product] [SIGNOR; PMID 34199813]
108. UBC+UBE2D2 complex activates [this gene product] [SIGNOR; PMID 34199813]
109. UBC+UBE2D3 complex activates [this gene product] [SIGNOR; PMID 34199813]
110. UBC+UBE2D4 complex activates [this gene product] [SIGNOR; PMID 34199813]
111. UBC+UBE2E1 complex activates [this gene product] [SIGNOR; PMID 34199813]
112. UBC+UBE2E2 complex activates [this gene product] [SIGNOR; PMID 34199813]
113. UBC+UBE2E3 complex activates [this gene product] [SIGNOR; PMID 34199813]
114. UBC+UBE2G1 complex activates [this gene product] [SIGNOR; PMID 34199813]
115. UBC+UBE2G2 complex activates [this gene product] [SIGNOR; PMID 34199813]
116. UBC+UBE2H complex activates [this gene product] [SIGNOR; PMID 34199813]
117. UBC+UBE2I complex activates [this gene product] [SIGNOR; PMID 34199813]
118. UBC+UBE2J1 complex activates [this gene product] [SIGNOR; PMID 34199813]
119. UBC+UBE2J2 complex activates [this gene product] [SIGNOR; PMID 34199813]
120. UBC+UBE2K complex activates [this gene product] [SIGNOR; PMID 34199813]
121. UBC+UBE2L3 complex activates [this gene product] [SIGNOR; PMID 34199813]
122. UBC+UBE2L5 complex activates [this gene product] [SIGNOR; PMID 34199813]
123. UBC+UBE2L6 complex activates [this gene product] [SIGNOR; PMID 34199813]
124. UBC+UBE2M complex activates [this gene product] [SIGNOR; PMID 34199813]
125. UBC+UBE2N complex activates [this gene product] [SIGNOR; PMID 34199813]
126. UBC+UBE2NL complex activates [this gene product] [SIGNOR; PMID 34199813]
127. UBC+UBE2Q1 complex activates [this gene product] [SIGNOR; PMID 34199813]
128. UBC+UBE2Q2 complex activates [this gene product] [SIGNOR; PMID 34199813]
129. UBC+UBE2R2 complex activates [this gene product] [SIGNOR; PMID 34199813]
130. UBC+UBE2S complex activates [this gene product] [SIGNOR; PMID 34199813]
131. UBC+UBE2T complex activates [this gene product] [SIGNOR; PMID 34199813]
132. UBC+UBE2U complex activates [this gene product] [SIGNOR; PMID 34199813]
133. UBC+UBE2V1 complex activates [this gene product] [SIGNOR; PMID 34199813]
134. UBC+UBE2V2 complex activates [this gene product] [SIGNOR; PMID 34199813]
135. UBC+UBE2W complex activates [this gene product] [SIGNOR; PMID 34199813]
136. UBC+UBE2Z complex activates [this gene product] [SIGNOR; PMID 34199813]

Intercellular roles and location: intracellular

Target: TRIM49D2
Identifier: C9J1S8
Protein name: Tripartite motif-containing protein 49D